Compound: Isomontanolide
KEGG compound C09486

## Properties
Formula: C22H30O7
Exact mass: 406.1992
Mol weight: 406.47

## Classification
Phytochemical compounds > Terpenoids > Sesquiterpenoids (C15) > Guaianolide

## Cross-references
CAS: 38114-47-5
PubChem: 11677
KNApSAcK: C00003308
NIKKAJI: J17.634F
